hsa-miR-585-3p
Homo sapiens, miRTarBase

Content: experimentally tested microRNA to target interactions; genes are those of the organism named

Weak evidence from HITS-CLIP, PMID 19536157 (2):
RETSAT TMEM175

Weak evidence from HITS-CLIP, PMID 23313552 (5):
ZNF154 EIF5A2 PTPRF RNF144B PRKCA

Weak evidence from HITS-CLIP, PMID 23824327 (4):
- MSANTD4 (Myb/SANT DNA binding domain containing 4 with coiled-coils)
- PDE6B (phosphodiesterase 6B)
- RESF1 (retroelement silencing factor 1)
- RPL37A (ribosomal protein L37a)

Weak evidence from PAR-CLIP, PMID 21572407 (1):
TSPYL1

Weak evidence from PAR-CLIP, PMID 22012620 (1):
NOM1

Weak evidence from PAR-CLIP, PMID 23446348 (2):
WDR82P1 DNAJC10

Weak evidence from PAR-CLIP, PMID 23592263 (1):
MAPK1

Weak evidence from PAR-CLIP, PMID 26701625 (3):
HRAS, CDC25B, TBL3

Weak evidence from PAR-CLIP, PMID 27292025 (1):
- RAP1A (RAP1A, member of RAS oncogene family)

Weak evidence from qRT-PCR, PMID 34238324 (1):
- CAPN9 (calpain 9)
